Automatic matches of the figure's words to Homo sapiens gene names (unchecked): NFKB1, RELA, RELB, REL, NFKB2, MAPK8, MAPK9, MAPK10, IARS1, IRS1, IRS2, IRS4, PIK3CA, PIK3CB, PIK3CD, PIK3CG, PIK3R3, PIK3R4, PIK3R5, PIK3R6, PIK3R1, PIK3R2, AKT1, AKT2, AKT3, SLC2A4

Caption: Insulin resistance in severe burns. Severe burns are characterized by hyperglycemia, which further promotes oxidative stress (OS) by increased production of reactive oxygen species (ROS), activating the JNK and IκB kinase-β (IKK-β)/(NF-κB) pathways, and increased production of proinflammatory cytokines. After the binding of insulin to its receptor, receptor autophosphorylation takes place, and members of the insulin receptor substrate (IRS) family are phosphorylated on Ser/Thr and Tyr residues. Phosphoinositide 3-kinase (PI3K) further activates protein kinase B or AKT, promoting GLUT translocation to the cell membrane, protein and glycogen synthesis, and adipogenesis. Severe burns are characterized by lipolysis, determining an increased production of free fatty saturated acids (FFAs) and ceramides, which have an inhibitory effect on the PI3K/AKT/mTOR signaling pathway, hence inducing insulin resistance. “” shows an inhibitory effect.
Paper: Glucose Metabolism in Burns—What Happens?. Silviu Constantin Badoiu, et al. Int J Mol Sci. 2021 May;22(10):5159. PMC8153015, F3
Pathway figure: Glucose Metabolism in Burns—What Happens?
